Pathway figure: Sensing of HMPV by different PRRs and modulation of the IFN response by viral proteins
Paper: Modulation of Host Immunity by the Human Metapneumovirus. Pablo F. Céspedes, et al. Clin Microbiol Rev. 2016 Oct;29(4):795-818. PMC5010756, F4
Possible Homo sapiens genes, matched automatically to the figure's text: MAVS, IRF3, TLR7, MYD88, TYK2, JAK1, IRF7, TLR3, TLR4

Caption: Sensing of HMPV by different PRRs and modulation of the IFN response by viral proteins. AECs and DCs that inhabit the lower respiratory tract use two major pathways to sense HMPV replication. (Top) The first pathway involves RLRs, including RIG-I (more relevant in AECs) and MDA5 (more relevant in DCs) (, ). These RLRs couple MAVS for signaling, which leads to the secretion of type I IFNs. Proinflammatory cytokines and type III IFNs are also secreted through the activation of IRF3 and NF-κB, respectively. Products of viral replication, including cytosolic dsRNAs and uncapped 5′-triphosphates present in the genomic RNA, activate RLRs. (Bottom) The second pathway involves TLRs. TLR3, TLR4, and TLR7 interact with viral products. The activation of TLR3 (in most cells) and TLR7 (more important in pDCs) by viral dsRNAs leads to the secretion of type I IFNs by TIR domain-containing adaptor-inducing IFN-β (TRIF)/IRF3-dependent and MyD88/IRF7-dependent pathways, respectively, and the G protein impairs TLR4 signaling. HMPV proteins have synergizing/additive effects on the inhibition of viral sensing. The G and P (HMPV B1) proteins impair sensing of viral RNA species through the inhibition of RIG-I- and MAVS-dependent signaling (, ). The M2-2 and SH proteins are key virulence factors that negatively modulate signaling through both PRRs due to their interactions with the TLR adaptor MyD88 () and NF-κB (), respectively. Furthermore, M2-2 directly interacts with MAVS, impairing the upregulation of IFN-β (). Additionally, the G protein of HMPV has been proposed to interact with and abrogate signaling through TLR4 (, ), although the mechanism remains unknown. Moreover, HMPV infection leads to the downregulation of IFN-α receptors, Jak-1, and Tyk-2, thus impairing the autocrine IFN response in infected cells ().
